# C1x-C8x:*-*:C1y+C2y-C8y+C8y; C1y-C8x:O1a-*:C1y+C5x-C8y+C8y; C1y-C8y:*-*:C1x+C1y+N1a-C8x+C8x+N1a; C5x-C8y:*-*:C1y+C2x+O5x-C8x+C8x+O1a
KEGG reaction class RC02678 (atom-type changes at the reaction centre, the different atoms and the matched atoms)

## Substrate-product pairs
3-Amino-5-hydroxybenzoate / 5-Amino-5-deoxy-3-dehydroshikimate

## Reactions
5-Amino-5-deoxy-3-dehydroshikimate <=> 3-Amino-5-hydroxybenzoate + H2O (R06595)
